SynGO synapse annotation of Chrna7
GO-CAM causal activity model. Organism: Rattus norvegicus.
Rationale: postsynaptic immuno gold labeling of nAChR alpha 7 in HC. Experimental description: Postembedding immunogold labeling for electron microscopy. Freeze- substituted tissue was used to preserve greater immunoreactivity of the tissue and achieve maximum staining intensity. Three adult (all 22 months old) CFHB male rats were anesthetized with Sagatal and per- fused through the heart with 50 ml of 0.9% saline followed by 250 ml 0.1 M phosphate buffer, pH 7.4, containing 4% paraformaldehyde, 0.05% glutaraldehyde, and 0.2% picric acid (Somogyi and Takagi, 1982). Hip- pocampus was dissected immediately, and
Gene products: Chrna7

Annotated activities:
1. activity of Chrna7 [electron microscopy, immunodetection assay: PMID 11588172]
   occurs in: spine apparatus membrane (part of hippocampal formation) [PMID 11588172]